Pathway figure: Targeting GlcNAc for metabolic replacement
Paper: Targeted metabolic labeling of yeast N-glycans with unnatural sugars. Mark A. Breidenbach, et al. Proc Natl Acad Sci U S A. 2010 Mar 2;107(9):3988-3993. PMC2840165, F1
Text mining of the figure suggests these Homo sapiens genes: PCM1

Caption: Targeting GlcNAc for metabolic replacement. (A) The structurally conserved GlcNAc2Man8 core region of S. cerevisiae N-glycan is shown attached to a hypothetical integral membrane protein. N-glycan cores are susceptible to specific cleavage by endoH and PNGaseF as indicated. Synthetic GlcNAc analogs bearing bioorthogonal chemical groups such as azides and alkynes allow for bioconjugation of diverse probes and cargos directly to glycans. (B) A strategy for bypassing de novo UDP-GlcNAc biosynthesis (black arrows) is shown. An exogenous salvage pathway (blue arrows) allows extracellular GlcNAc or analogs to be internalized by the transporter Ngt1 from C. albicans. The intracellular GlcNAc (or analog) is phosphorylated at the 6 position via the activity of the human GlcNAc kinase, NAGK (). The 6-phosphorylated product is subsequently converted into an activated nucleotide-sugar via the mutase and pyrophosphorylase activities of Pcm1 and Qri1 respectively.
